Pathways involved in NOR-1 upregulation by thrombin and VEGF (light lines) and hypoxia (bold lines) in endothelial cells
The Hypoxia-Inducible Factor 1/NOR-1 Axis Regulates the Survival Response of Endothelial Cells to Hypoxia . Lluis Martorell, et al. Mol Cell Biol. 2009 Nov;29(21):5828-5842. PMC2772740, FIG. 12

Schematic representation of pathways involved in NOR-1 upregulation by thrombin and VEGF (light lines) and hypoxia (bold lines) in endothelial cells. Thrombin and VEGF induce NOR-1 expression through a mechanism dependent on PAR-1 (protease-activated receptor-1) and VEGF receptor-2 (VEGFR-2/KDR), respectively, and multiple signaling pathways including cytosolic Ca2+, the activation of PKC, and MAPK pathways (both ERK1/2 and p38 MAPK) that lead to the downstream activation of CREB. VEGFR-2 can also activate Ras/Raf/MEK/ERK signaling. An increase in intracellular Ca2+ activates calcium/calmodulin-dependent kinases (Ca/CM). The potential cross talk among signaling pathways is indicated by dashed arrows. p90RSK, p38 MAPK, and Ca/CM are kinases potentially involved in CREB phosphorylation in Ser-133 (). The indicated cross talk mechanisms and kinases potentially involved in CREB phosphorylation have not been specifically analyzed in relation with NOR upregulation. Hypoxia increases intracellular Ca2+ concentration, which activates the PI3K/Akt pathway and its downstream target mTOR. The PI3K/Akt/mTOR pathway could mediate the upregulation of HIF-1α protein levels by decreasing HIF-1α degradation and/or increasing HIF-1α synthesis (, ). Agents that inhibit NOR-1 expression interfering signaling pathways are indicated (boxed). Arrows and T-bars indicate activation and inhibition, respectively. ATAP-2, anti-PAR-1 blocking antibody; DAG, diacylglycerol; IP3, inositol-1,4,5-triphosphate; PLC, phospholipase C; PTX, pertussis toxin.
